Lithocholic Acid
Pusa sibirica, Comparative Toxicogenomics Database, MeSH D008095

Lithocholic Acid results in increased expression of mRNA:
- NR1I3 (PMID 16929008)

Interactions in context:
- Lithocholic Acid inhibits the reaction [NR1I3 protein binds to NCOA1 protein] (PMID 23015691)
